Mfsd11, Mfsd5 mouse PMID:27272503
GO-CAM causal activity model. Organism: Mus musculus.

Activities:
1. activity of Slc61a1 [PMID 27272503]
   occurs in: brain [PMID 27272503]
2. activity of Mfsd11 [PMID 27272503]
   occurs in: brain [PMID 27272503]
3. activity of Slc61a1 [PMID 27272503]
   is causally upstream of or within step 4 (response to starvation) [PMID 27272503]
4. response to starvation
   occurs in: brain [PMID 27272503]
5. activity of Slc61a1 [PMID 27272503]
   is causally upstream of or within step 6 (response to food) [PMID 27272503]
6. response to food
   occurs in: brain [PMID 27272503]
7. activity of Mfsd11 [PMID 27272503]
   is causally upstream of or within step 8 (response to food) [PMID 27272503]
8. response to food
   occurs in: brain [PMID 27272503]
9. activity of Mfsd11 [PMID 27272503]
   is causally upstream of or within step 10 (response to starvation) [PMID 27272503]
10. response to starvation
   occurs in: brain [PMID 27272503]

Gene products: Mfsd11, Slc61a1